DAXX drives de novo lipogenesis and contributes to tumorigenesis.
Source: Biofactoid, through Pathway Commons. Organism: Homo sapiens.
The pairs below are inferred automatically from reactions and complexes. Any citations are for those, not for the pair itself.

Relations between its molecules:
- ACACA controls expression of FASN.
- Each of ACAT2, ACSS3 controls expression of ACSS2.
- Each of ACSL3, SCD controls expression of ACSL4.
- ACSL4 controls expression of ACSL3.
- ACSS2 controls expression of ACSS3, FADS2.
- Each of ELOVL5, FADS2 controls expression of ELOVL7.
- ELOVL7 controls expression of ELOVL5.
- FASN controls expression of SCD.
- FDFT1 controls expression of HSD17B7.
- FDPS controls expression of DHCR7, GGPS1, HMGCS1.
- HMGCR controls expression of MSMO1.
- LSS controls expression of FDFT1.
- MSMO1 controls expression of NSDHL.
- SREBF1 controls expression of ACACA [PMID 7732023]; ACAT2.

Genes (22): ACACA, ACAT2, ACSL3, ACSL4, ACSS2, ACSS3, DHCR7, ELOVL5, ELOVL7, FADS2, FASN, FDFT1, FDPS, GGPS1, HMGCR, HMGCS1, HSD17B7, LSS, MSMO1, NSDHL, SCD, SREBF1